PPP1R2B (Homo sapiens): relations recorded in PhosphoSitePlus

PPP1R2B has its phosphorylation controlled by CSNK2A1 [PMID 15302935, 17287340, 18088087, 18212344, 18452278, 19413330 and 22 more].